beta-Naphthoflavone
Caenorhabditis elegans, Comparative Toxicogenomics Database, MeSH D019324

Beta-Naphthoflavone results in increased expression of mRNA:
- cyp-14A5, cyp-29A2, cyp-33E1, cyp-34A9, cyp-35A1, cyp-35A2, cyp-35A3, cyp-35A4, cyp-35B1, cyp-35B2, cyp-35C1, cyp-35D1 (PMID 11697852)
- cest-4, F59F5.4, gst-20, rol-8, ugt-1, ugt-66, vem-1 (PMID 16168746)

Beta-Naphthoflavone results in decreased expression of mRNA:
- clec-241 (PMID 16168746)
